MNXR131117: reaction in the MetaNetX namespace

Reaction: CTP (MNXM1103718) + 1,2-di-(9Z-octadecenoyl)-sn-glycerol (MNXM741599) = dioleoyl phosphatidic acid (MNXM1108287) + CDP
Not balanced or not checked.
EC numbers: 2.7.1

The same reaction in each source database:
- SABIO-RK 12154: CTP + sn-1,2-Dioleoylglycerol = CDP + Dioleoyl phosphatidic acid
